Pathway: Endocytosis - Homo sapiens (human)
KEGG pathway hsa04144
Organism: Homo sapiens (human) (Eukaryotes > Animals > Mammals > Primates)
Class: Cellular Processes > Transport and catabolism

Endocytosis is a mechanism for cells to remove ligands, nutrients, and plasma membrane (PM) proteins, and lipids from the cell surface, bringing them into the cell interior. Transmembrane proteins entering through clathrin-dependent endocytosis (CDE) have sequences in their cytoplasmic domains that bind to the APs (adaptor-related protein complexes) and enable their rapid removal from the PM. In addition to APs and clathrin, there are numerous accessory proteins including dynamin. Depending on the various proteins that enter the endosome membrane, these cargoes are sorted to distinct destinations. Some cargoes, such as nutrient receptors, are recycled back to the PM. Ubiquitylated membrane proteins, such as activated growth-factor receptors, are sorted into intraluminal vesicles and eventually end up in the lysosome lumen via multivesicular endosomes (MVEs). There are distinct mechanisms of clathrin-independent endocytosis (CIE) depending upon the cargo and the cell type.

## Interactions and regulation
  Key: -> activation, -| inhibition, => induced expression, =| repressed expression, --- binding, -+- dissociation, ..> indirect effect, -/- lost interaction, ... state change.
  TGFBR1/TGFBR2 phosphorylates SMAD2/SMAD3
  the complex of SH3KBP1 + SH3GLB1 group (SH3GLB1, SH3GLB2, SH3GL1, SH3GL2, SH3GL3) + CBLC/CBL/CBLB --- EGFR group (EGFR, FGFR3, FGFR2, FGFR4, IGF1R, PDGFRA)
  the complex of EPN2/EPN1/EPN3 + EPS15/EPS15L1 --- EGFR group
  the complex of CLTA group (CLTA, CLTB, CLTC, CLTCL1) + AP2M1 group (AP2M1, AP2S1, AP2A1, AP2A2, AP2B1) --- EHD2
  RNF41 group (RNF41, WWP1, NEDD4L, CBLC, MDM2, NEDD4, SMURF1, SMURF2, TRAF6, ITCH, CBL, CBLB) ubiquitinates EGFR group
  the complex of LDLRAP1 + DAB2 --- LDLR
  The complex of GRK7 group (GRK7, GRK2, GRK3, GRK4, GRK5, GRK6, GRK1) + ARRB1/ARRB2 phosphorylates CCR5 group (CCR5, CXCR1, CXCR2, CXCR4)
  RHOA --- IL2RA/IL2RB/IL2RG
  SRC phosphorylates CAV1/CAV2/CAV3
  EHD3 --- RBSN
  RBSN --- RAB4A; EHD1
  RAB4A --- RUFY2/RUFY1
  EHD1 --- RAB11FIP2/RAB11FIP5/RAB11FIP1
  RAB11FIP2/RAB11FIP5/RAB11FIP1 --- RAB11A/RAB11B
  VPS45 --- RBSN
  CHMP5 --- VPS4A/VPS4B
  VPS4A/VPS4B --- VTA1
  CHMP7 --- CHMP4B/CHMP4A/CHMP4C
  CHMP4B/CHMP4A/CHMP4C --- PDCD6IP
  CHMP1A/CHMP1B --- the complex of VPS4A/VPS4B + VTA1; CHMP2B/CHMP2A
  HGS --- STAM2/STAM
  MVB12B/MVB12A --- PDCD6IP

## Genes
  PDCD6IP (10015): programmed cell death 6 interacting protein [K12200]
  WASHC1 (100287171): WASH complex subunit 1 [K18461]
  RNF103-CHMP3 (100526767): RNF103-CHMP3 readthrough [K12193]
  ARPC5 (10092): actin related protein 2/3 complex subunit 5 [K05754]
  ARPC4 (10093): actin related protein 2/3 complex subunit 4 [K05755]
  ARPC3 (10094): actin related protein 2/3 complex subunit 3 [K05756]
  ARPC1B (10095): actin related protein 2/3 complex subunit 1B [K05757]
  ACTR3 (10096): actin related protein 3 [K18584]
  ACTR2 (10097): actin related protein 2 [K17260]
  ARPC2 (10109): actin related protein 2/3 complex subunit 2 [K05758]
  RNF41 (10193): ring finger protein 41 [K11981; EC 2.3.2.27]
  STAM2 (10254): signal transducing adaptor molecule 2 [K04705]
  ARPC1A (10552): actin related protein 2/3 complex subunit 1A [K05757]
  ARFGEF2 (10564): ARF guanine nucleotide exchange factor 2 [K18442]
  ARFGEF1 (10565): ARF guanine nucleotide exchange factor 1 [K18442]
  STAMBP (10617): STAM binding protein [K11866; EC 3.4.19.12]
  RAB10 (10890): RAB10, member RAS oncogene family [K07903]
  EHD1 (10938): EH domain containing 1 [K12483]
  RAB35 (11021): RAB35, member RAS oncogene family [K07876]
  RAB31 (11031): RAB31, member RAS oncogene family [K07891]
  WWP1 (11059): WW domain containing E3 ubiquitin protein ligase 1 [K05633; EC 2.3.2.26]
  SNF8 (11267): SNF8 subunit of ESCRT-II [K12188]
  VPS26B (112936): VPS26 retromer complex component B [K18466]
  VPS45 (11311): vacuolar protein sorting 45 homolog [K12479]
  ACAP3 (116983): ArfGAP with coiled-coil, ankyrin repeat and PH domains 3 [K12489]
  ARAP2 (116984): ArfGAP with RhoGAP domain, ankyrin repeat and PH domain 2 [K12490, K18440]
  ARAP1 (116985): ArfGAP with RhoGAP domain, ankyrin repeat and PH domain 1 [K12490, K18439]
  AGAP2 (116986): ArfGAP with GTPase domain, ankyrin repeat and PH domain 2 [K12491, K17848]
  AGAP1 (116987): ArfGAP with GTPase domain, ankyrin repeat and PH domain 1 [K12491]
  AGAP3 (116988): ArfGAP with GTPase domain, ankyrin repeat and PH domain 3 [K12491]
  AP2M1 (1173): adaptor related protein complex 2 subunit mu 1 [K11826]
  AP2S1 (1175): adaptor related protein complex 2 subunit sigma 1 [K11827]
  ZFYVE27 (118813): zinc finger FYVE-type containing 27 [K19368]
  AGAP4 (119016): ArfGAP with GTPase domain, ankyrin repeat and PH domain 4 [K12491]
  CLTA (1211): clathrin light chain A [K04644]
  CLTB (1212): clathrin light chain B [K04645]
  CLTC (1213): clathrin heavy chain [K04646]
  CCR5 (1234): C-C motif chemokine receptor 5 [K04180]
  CHMP4B (128866): charged multivesicular body protein 4B [K12194]
  GRK7 (131890): G protein-coupled receptor kinase 7 [K00909; EC 2.7.11.14]
  VPS37A (137492): VPS37A subunit of ESCRT-I [K12185]
  PIP5KL1 (138429): phosphatidylinositol-4-phosphate 5-kinase like 1 [K13712; EC 2.7.1.68]
  WIPF2 (147179): WAS/WASL interacting protein family member 2 [K19475]
  VPS37D (155382): VPS37D subunit of ESCRT-I [K12185]
  GRK2 (156): G protein-coupled receptor kinase 2 [K00910; EC 2.7.11.15]
  GRK3 (157): G protein-coupled receptor kinase 3 [K00910; EC 2.7.11.15]
  AP2A1 (160): adaptor related protein complex 2 subunit alpha 1 [K11824]
  DAB2 (1601): DAB adaptor protein 2 [K12475]
  AP2A2 (161): adaptor related protein complex 2 subunit alpha 2 [K11824]
  AP2B1 (163): adaptor related protein complex 2 subunit beta 1 [K11825]
  DNM1 (1759): dynamin 1 [K01528; EC 3.6.5.5]
  DNM2 (1785): dynamin 2 [K01528, K23484; EC 3.6.5.5, 3.6.5.5]
  EGFR (1956): epidermal growth factor receptor [K04361; EC 2.7.10.1]
  EPS15 (2060): epidermal growth factor receptor pathway substrate 15 [K12472]
  FGFR3 (2261): fibroblast growth factor receptor 3 [K05094; EC 2.7.10.1]
  FGFR2 (2263): fibroblast growth factor receptor 2 [K05093; EC 2.7.10.1]
  FGFR4 (2264): fibroblast growth factor receptor 4 [K05095; EC 2.7.10.1]
  RAB11FIP2 (22841): RAB11 family interacting protein 2 [K12484]
  EPN2 (22905): epsin 2 [K12471]
  IQSEC2 (23096): IQ motif and Sec7 domain ArfGEF 2 [K12495]
  SPART (23111): spartin [K19366]
  WASHC4 (23325): WASH complex subunit 4 [K18465]
  NEDD4L (23327): NEDD4 like E3 ubiquitin protein ligase [K13305; EC 2.3.2.26]
  PSD3 (23362): pleckstrin and Sec7 domain containing 3 [K12494]
  PIP5K1C (23396): phosphatidylinositol-4-phosphate 5-kinase type 1 gamma [K00889; EC 2.7.1.68]
  FOLR1 (2348): folate receptor alpha [K13649]
  FOLR2 (2350): folate receptor beta [K13649]
  FOLR3 (2352): folate receptor gamma [K13649]
  ACAP2 (23527): ArfGAP with coiled-coil, ankyrin repeat and PH domains 2 [K12489]
  PSD4 (23550): pleckstrin and Sec7 domain containing 4 [K12494]
  CBLC (23624): Cbl proto-oncogene C [K04707, K22518; EC 2.3.2.27, 2.3.2.27]
  WASHC2C (253725): WASH complex subunit 2C [K18462]
  SNX32 (254122): sorting nexin 32 [K17920]
  CHMP2B (25978): charged multivesicular body protein 2B [K12192]
  DNM3 (26052): dynamin 3 [K01528; EC 3.6.5.5]
  RAB11FIP5 (26056): RAB11 family interacting protein 5 [K12484]
  LDLRAP1 (26119): low density lipoprotein receptor adaptor protein 1 [K12474]
  ARFGAP3 (26286): ARF GTPase activating protein 3 [K12493]
  CYTH4 (27128): cytohesin 4 [K18441]
  SNX5 (27131): sorting nexin 5 [K17920]
  VPS4A (27183): vacuolar protein sorting 4 homolog A [K12196]
  CHMP2A (27243): charged multivesicular body protein 2A [K12191]
  AMPH (273): amphiphysin [K12562]
  BIN1 (274): bridging integrator 1 [K12562]
  GRK4 (2868): G protein-coupled receptor kinase 4 [K08291; EC 2.7.11.16]
  GRK5 (2869): G protein-coupled receptor kinase 5 [K08291; EC 2.7.11.16]
  GRK6 (2870): G protein-coupled receptor kinase 6 [K08291; EC 2.7.11.16]
  GIT1 (28964): GIT ArfGAP 1 [K05737]
  CHMP4A (29082): charged multivesicular body protein 4A [K12194]
  EPN1 (29924): epsin 1 [K12471]
  SNX12 (29934): sorting nexin 12 [K17918]
  SH3KBP1 (30011): SH3 domain containing kinase binding protein 1 [K12470]
  EHD4 (30844): EH domain containing 4 [K12477]
  EHD3 (30845): EH domain containing 3 [K12476]
  EHD2 (30846): EH domain containing 2 [K12469]
  HLA-A (3105): major histocompatibility complex, class I, A [K06751]
  HLA-B (3106): major histocompatibility complex, class I, B [K06751]
  HLA-C (3107): major histocompatibility complex, class I, C [K06751]
  HLA-E (3133): major histocompatibility complex, class I, E [K06751]
  HLA-F (3134): major histocompatibility complex, class I, F [K06751]
  HLA-G (3135): major histocompatibility complex, class I, G [K06751]
  HRAS (3265): HRas proto-oncogene, GTPase [K02833]
  HSPA1A (3303): heat shock protein family A (Hsp70) member 1A [K03283]
  HSPA1B (3304): heat shock protein family A (Hsp70) member 1B [K03283]
  HSPA1L (3305): heat shock protein family A (Hsp70) member 1 like [K03283]
  HSPA6 (3310): heat shock protein family A (Hsp70) member 6 [K03283]
  HSPA8 (3312): heat shock protein family A (Hsp70) member 8 [K03283]
  IGF1R (3480): insulin like growth factor 1 receptor [K05087; EC 2.7.10.1]
  IGF2R (3482): insulin like growth factor 2 receptor [K06564]
  IL2RA (3559): interleukin 2 receptor subunit alpha [K05068]
  IL2RB (3560): interleukin 2 receptor subunit beta [K05069]
  IL2RG (3561): interleukin 2 receptor subunit gamma [K05070]
  CXCR1 (3577): C-X-C motif chemokine receptor 1 [K04175]
  CXCR2 (3579): C-X-C motif chemokine receptor 2 [K05050]
  ARF1 (375): ARF GTPase 1 [K07937]
  ARF3 (377): ARF GTPase 3 [K07938]
  ARF4 (378): ARF GTPase 4 [K07939]
  KIF5A (3798): kinesin family member 5A [K10396; EC 5.6.1.3]
  KIF5B (3799): kinesin family member 5B [K10396; EC 5.6.1.3]
  KIF5C (3800): kinesin family member 5C [K10396; EC 5.6.1.3]
  ARF5 (381): ARF GTPase 5 [K07940]
  ARF6 (382): ARF GTPase 6 [K07941]
  RHOA (387): ras homolog family member A [K04513]
  WASHC2A (387680): WASH complex subunit 2A [K18462]
  LDLR (3949): low density lipoprotein receptor [K12473]
  ARRB1 (408): arrestin beta 1 [K04439]
  SMAD2 (4087): SMAD family member 2 [K04500]
  SMAD3 (4088): SMAD family member 3 [K04500, K23605]
  ARRB2 (409): arrestin beta 2 [K04439]
  AGAP6 (414189): ArfGAP with GTPase domain, ankyrin repeat and PH domain 6 [K12491]
  MDM2 (4193): MDM2 proto-oncogene [K06643; EC 2.3.2.27]
  RAB8A (4218): RAB8A, member RAS oncogene family [K07901]
  IQSEC3 (440073): IQ motif and Sec7 domain ArfGEF 3 [K12495]
  NEDD4 (4734): NEDD4 E3 ubiquitin protein ligase [K10591; EC 2.3.2.26]
  ASAP1 (50807): ArfGAP with SH3 domain, ankyrin repeat and PH domain 1 [K12488]
  PARD6A (50855): par-6 family cell polarity regulator alpha [K06093]
  WASHC3 (51019): WASH complex subunit 3 [K18463]
  VPS36 (51028): vacuolar protein sorting 36 homolog [K12190]
  SH3GLB1 (51100): SH3 domain containing GRB2 like, endophilin B1 [K11248]
  VPS28 (51160): VPS28 subunit of ESCRT-I [K12184]
  CHMP1A (5119): charged multivesicular body protein 1A [K12197]
  SPG21 (51324): SPG21 abhydrolase domain containing, maspardin [K19367]
  CHMP5 (51510): charged multivesicular body protein 5 [K12198]
  VTA1 (51534): vesicle trafficking 1 [K12199]
  PDGFRA (5156): platelet derived growth factor receptor alpha [K04363; EC 2.7.10.1]
  CHMP3 (51652): charged multivesicular body protein 3 [K12193]
  VPS29 (51699): VPS29 retromer complex component [K18467]
  PLD1 (5337): phospholipase D1 [K01115; EC 3.1.4.4]
  PLD2 (5338): phospholipase D2 [K01115; EC 3.1.4.4]
  PML (5371): PML nuclear body scaffold [K10054; EC 2.3.2.-]
  EPN3 (55040): epsin 3 [K12471]
  VPS37C (55048): VPS37C subunit of ESCRT-I [K12185]
  ASAP3 (55616): ArfGAP with SH3 domain, ankyrin repeat and PH domain 3 [K12488]
  RUFY2 (55680): RUN and FYVE domain containing 2 [K12482]
  VPS35 (55737): VPS35 retromer complex component [K18468]
  ARFGAP1 (55738): ARF GTPase activating protein 1 [K12492]
  PRKCI (5584): protein kinase C iota [K06069; EC 2.7.11.13]
  PRKCZ (5590): protein kinase C zeta [K06069, K18952; EC 2.7.11.13, 2.7.11.13]
  PARD3 (56288): par-3 family cell polarity regulator [K04237]
  PSD (5662): pleckstrin and Sec7 domain containing [K12494]
  SH3GLB2 (56904): SH3 domain containing GRB2 like, endophilin B2 [K11248, K21269]
  CHMP1B (57132): charged multivesicular body protein 1B [K12197]
  SMURF1 (57154): SMAD specific E3 ubiquitin protein ligase 1 [K04678; EC 2.3.2.26]
  ACTR3B (57180): actin related protein 3B [K18584]
  RAB22A (57403): RAB22A, member RAS oncogene family [K07891]
  EPS15L1 (58513): epidermal growth factor receptor pathway substrate 15 like 1 [K12472]
  SNX6 (58533): sorting nexin 6 [K17920]
  RAB4A (5867): RAB4A, member RAS oncogene family [K07879]
  RAB5A (5868): RAB5A, member RAS oncogene family [K07887]
  RAB5B (5869): RAB5B, member RAS oncogene family [K07888]
  RAB5C (5878): RAB5C, member RAS oncogene family [K07889]
  GRK1 (6011): G protein-coupled receptor kinase 1 [K00909; EC 2.7.11.14]
  SMAP1 (60682): small ArfGAP 1 [K12486]
  RBSN (64145): rabenosyn, RAB effector [K12481]
  AGAP9 (642517): ArfGAP with GTPase domain, ankyrin repeat and PH domain 9 [K12491]
  ARAP3 (64411): ArfGAP with RhoGAP domain, ankyrin repeat and PH domain 3 [K12490]
  WIPF3 (644150): WAS/WASL interacting protein family member 3 [K19475]
  SH3GL1 (6455): SH3 domain containing GRB2 like 1, endophilin A2 [K11247]
  SH3GL2 (6456): SH3 domain containing GRB2 like 2, endophilin A1 [K11247]
  SH3GL3 (6457): SH3 domain containing GRB2 like 3, endophilin A3 [K11247]
  SMAP2 (64744): small ArfGAP2 [K12486]
  SMURF2 (64750): SMAD specific E3 ubiquitin protein ligase 2 [K04678; EC 2.3.2.26]
  ACTR3C (653857): actin related protein 3C [K18584]
  SNX1 (6642): sorting nexin 1 [K17917]
  SNX2 (6643): sorting nexin 2 [K17917]
  SRC (6714): SRC proto-oncogene, non-receptor tyrosine kinase [K05704; EC 2.7.10.2]
  TFRC (7037): transferrin receptor [K06503]
  TGFBR1 (7046): transforming growth factor beta receptor 1 [K04674; EC 2.7.11.30]
  TGFBR2 (7048): transforming growth factor beta receptor 2 [K04388; EC 2.7.11.30]
  TRAF6 (7189): TNF receptor associated factor 6 [K03175; EC 2.3.2.27]
  TSG101 (7251): tumor susceptibility 101 [K12183]
  AGAP5 (729092): ArfGAP with GTPase domain, ankyrin repeat and PH domain 5 [K12491]
  WIPF1 (7456): WAS/WASL interacting protein family member 1 [K19475]
  CXCR4 (7852): C-X-C motif chemokine receptor 4 [K04189]
  RAB7A (7879): RAB7A, member RAS oncogene family [K07897; EC 3.6.5.2]
  CHMP6 (79643): charged multivesicular body protein 6 [K12195]
  VPS37B (79720): VPS37B subunit of ESCRT-I [K12185]
  RAB11FIP1 (80223): RAB11 family interacting protein 1 [K12484]
  RUFY1 (80230): RUN and FYVE domain containing 1 [K12482]
  STAM (8027): signal transducing adaptor molecule [K04705]
  ARPC5L (81873): actin related protein 2/3 complex subunit 5 like [K05754]
  CLTCL1 (8218): clathrin heavy chain like 1 [K04646]
  CAPZA1 (829): capping actin protein of muscle Z-line subunit alpha 1 [K10364]
  CAPZA2 (830): capping actin protein of muscle Z-line subunit alpha 2 [K10364]
  CAPZB (832): capping actin protein of muscle Z-line subunit beta [K10365]
  ITCH (83737): itchy E3 ubiquitin protein ligase [K05632; EC 2.3.2.26]
  PIP5K1A (8394): phosphatidylinositol-4-phosphate 5-kinase type 1 alpha [K00889; EC 2.7.1.68]
  PIP5K1B (8395): phosphatidylinositol-4-phosphate 5-kinase type 1 beta [K00889; EC 2.7.1.68]
  EEA1 (8411): early endosome antigen 1 [K12478]
  PSD2 (84249): pleckstrin and Sec7 domain containing 2 [K12494]
  VPS25 (84313): vacuolar protein sorting 25 homolog [K12189]
  ARFGAP2 (84364): ARF GTPase activating protein 2 [K12493]
  RAB11FIP4 (84440): RAB11 family interacting protein 4 [K12485]
  PARD6G (84552): par-6 family cell polarity regulator gamma [K06093]
  PARD6B (84612): par-6 family cell polarity regulator beta [K06093]
  CAV1 (857): caveolin 1 [K06278]
  CAV2 (858): caveolin 2 [K12958]
  CAV3 (859): caveolin 3 [K12959]
  CBL (867): Cbl proto-oncogene [K04707; EC 2.3.2.27]
  CBLB (868): Cbl proto-oncogene B [K04707, K22517; EC 2.3.2.27, 2.3.2.27]
  SNX4 (8723): sorting nexin 4 [K17919]
  SNX3 (8724): sorting nexin 3 [K17918]
  GBF1 (8729): golgi brefeldin A resistant guanine nucleotide exchange factor 1 [K18443]
  RAB11A (8766): RAB11A, member RAS oncogene family [K07904]
  ASAP2 (8853): ArfGAP with SH3 domain, ankyrin repeat and PH domain 2 [K12488]
  WASL (8976): WASP like actin nucleation promoting factor [K23612]
  MVB12B (89853): multivesicular body subunit 12B [K12186]
  USP8 (9101): ubiquitin specific peptidase 8 [K11839; EC 3.4.19.12]
  RABEP1 (9135): rabaptin, RAB GTPase binding effector protein 1 [K12480]
  HGS (9146): hepatocyte growth factor-regulated tyrosine kinase substrate [K12182]
  CHMP7 (91782): charged multivesicular body protein 7 [K15053]
  RAB11B (9230): RAB11B, member RAS oncogene family [K07905]
  CHMP4C (92421): charged multivesicular body protein 4C [K12194, K24782]
  CYTH3 (9265): cytohesin 3 [K18441]
  CYTH2 (9266): cytohesin 2 [K18441]
  CYTH1 (9267): cytohesin 1 [K18441]
  MVB12A (93343): multivesicular body subunit 12A [K12186]
  CAPZA3 (93661): capping actin protein of muscle Z-line subunit alpha 3 [K10364]
  ZFYVE9 (9372): zinc finger FYVE-type containing 9 [K04679]
  VPS4B (9525): vacuolar protein sorting 4 homolog B [K12196]
  VPS26A (9559): VPS26 retromer complex component A [K18466]
  RAB11FIP3 (9727): RAB11 family interacting protein 3 [K12485]
  ACAP1 (9744): ArfGAP with coiled-coil, ankyrin repeat and PH domains 1 [K12489]
  ZFYVE16 (9765): zinc finger FYVE-type containing 16 [K04679]
  IST1 (9798): IST1 factor associated with ESCRT-III [K19476]
  GIT2 (9815): GIT ArfGAP 2 [K12487]
  DNAJC6 (9829): DnaJ heat shock protein family (Hsp40) member C6 [K09526]
  WASHC5 (9897): WASH complex subunit 5 [K18464]
  IQSEC1 (9922): IQ motif and Sec7 domain ArfGEF 1 [K12495]
  CDC42 (998): cell division cycle 42 [K04393]

## Compounds on the reference map, across all species
GDP; GTP; 1-Phosphatidyl-1D-myo-inositol 3-phosphate; 1-Phosphatidyl-D-myo-inositol 4,5-bisphosphate; Phosphatidylinositol-3,4,5-trisphosphate; 1-Phosphatidyl-1D-myo-inositol 3,5-bisphosphate

## Drugs
  Basiliximab (USAN/INN); Ancriviroc (USAN/INN); Daclizumab (USAN/INN); Denileukin diftitox (USAN/INN); Vicriviroc maleate (USAN); Aplaviroc hydrochloride (USAN); Maraviroc (JAN/INN); Cenicriviroc (USAN/INN); Cenicriviroc mesylate (USAN); Vintafolide (USAN/INN); Mirvetuximab soravtansine (USAN/INN); Leronlimab (USAN/INN); Pabinafusp alfa (genetical recombination) (JAN); Farletuzumab ecteribulin (USAN); Pafolacianine (USAN/INN); Pafolacianine sodium (USAN); Trontinemab (USAN/INN); Eltrekibart (USAN); Ficerafusp alfa (USAN); Tividenofusp alfa (USAN/INN); Pasifolate exatecan (USAN); Vopikitug (USAN/INN); Veligrotug (USAN/INN)

## Related pathways
  Cytokine-cytokine receptor interaction; Phosphatidylinositol signaling system; SNARE interactions in vesicular transport; Lysosome; TGF-beta signaling pathway

## References
  Acconcia F et al. Ubiquitin in trafficking: the network at work. Exp Cell Res 315:1610-8 (2009) doi:10.1016/j.yexcr.2008.10.014
  Donaldson JG et al. Clathrin-independent endocytosis: a unique platform for cell signaling and PM remodeling. Cell Signal 21:1-6 (2009) doi:10.1016/j.cellsig.2008.06.020
  Sorkin A. Cargo recognition during clathrin-mediated endocytosis: a team effort. Curr Opin Cell Biol 16:392-9 (2004) doi:10.1016/j.ceb.2004.06.001
  Raiborg C and Stenmark H. The ESCRT machinery in endosomal sorting of ubiquitylated membrane proteins. Nature 458:445-52 (2009) doi:10.1038/nature07961
  Scita G and Di Fiore PP. The endocytic matrix. Nature 463:464-73 (2010) doi:10.1038/nature08910
  Le Roy C and Wrana JL. Clathrin- and non-clathrin-mediated endocytic regulation of cell signalling. Nat Rev Mol Cell Biol 6:112-26 (2005) doi:10.1038/nrm1571
  Jovic M et al. The early endosome: a busy sorting station for proteins at the crossroads. Histol Histopathol 25:99-112 (2010) doi:10.14670/HH-25.99
  Pietiainen VM et al. Viral entry, lipid rafts and caveosomes. Ann Med 37:394-403 (2005) doi:10.1080/07853890510011976
  Grant BD and Donaldson JG. Pathways and mechanisms of endocytic recycling. Nat Rev Mol Cell Biol 10:597-608 (2009) doi:10.1038/nrm2755
  Cullen PJ and Korswagen HC. Sorting nexins provide diversity for retromer-dependent trafficking events. Nat Cell Biol 14:29-37 (2012) doi:10.1038/ncb2374
